Organism: Pseudomonas putida (strain ATCC 47054 / DSM 6125 / CFBP 8728 / NCIMB 11950 / KT2440)

Member: 3-demethoxyubiquinol 3-hydroxylase, gene coq7 (PP_0427), UniProt Q88QR1, EC 1.14.99.60
  a 5-methoxy-2-methyl-3-(all-trans-polyprenyl)benzene-1,4-diol + AH2 + O2 = a 3-demethylubiquinol + A + H2O [RHEA:50908]
  Cofactors: Fe cation
  Location: Cell membrane; Peripheral membrane protein
  Function: Catalyzes the hydroxylation of 2-nonaprenyl-3-methyl-6-methoxy-1,4-benzoquinol during ubiquinone biosynthesis.
  Evidence for the pathway: by sequence model
Member: 4-hydroxybenzoate octaprenyltransferase, gene ubiA (PP_5318), UniProt Q88C65, EC 2.5.1.39
  all-trans-octaprenyl diphosphate + 4-hydroxybenzoate = 4-hydroxy-3-(all-trans-octaprenyl)benzoate + diphosphate [RHEA:27782]
  Cofactors: Mg(2+)
  Location: Cell inner membrane; Multi-pass membrane protein
  Function: Catalyzes the prenylation of para-hydroxybenzoate (PHB) with an all-trans polyprenyl group. Mediates the second step in the final reaction sequence of ubiquinone-8 (UQ-8) biosynthesis, which is the condensation of the polyisoprenoid side chain with PHB, generating the first membrane-bound Q intermediate 3-octaprenyl-4-hydroxybenzoate.
  Evidence for the pathway: by sequence model
Member: Probable chorismate pyruvate-lyase, gene ubiC (PP_5317), UniProt Q88C66, EC 4.1.3.40
  chorismate = 4-hydroxybenzoate + pyruvate [RHEA:16505]
  Location: Cytoplasm
  Function: Removes the pyruvyl group from chorismate, with concomitant aromatization of the ring, to provide 4-hydroxybenzoate (4HB) for the ubiquinone pathway.
  Evidence for the pathway: by sequence model
Member: 3-octaprenyl-4-hydroxybenzoate carboxy-lyase, gene ubiD (PP_5213), UniProt Q88CG8, EC 4.1.1.98
  a 4-hydroxy-3-(all-trans-polyprenyl)benzoate + H(+) = a 2-(all-trans-polyprenyl)phenol + CO2 [RHEA:41680]
  Cofactors: prenylated FMN, Mn(2+)
  Location: Cell membrane; Peripheral membrane protein
  Function: Catalyzes the decarboxylation of 3-octaprenyl-4-hydroxy benzoate to 2-octaprenylphenol, an intermediate step in ubiquinone biosynthesis.
  Evidence for the pathway: by sequence model
Member: Ubiquinone/menaquinone biosynthesis C-methyltransferase UbiE, gene ubiE (PP_5011), UniProt Q88D17, EC 2.1.1.163, 2.1.1.201
  a 2-demethylmenaquinol + S-adenosyl-L-methionine = a menaquinol + S-adenosyl-L-homocysteine + H(+) [RHEA:42640]
  a 2-methoxy-6-(all-trans-polyprenyl)benzene-1,4-diol + S-adenosyl-L-methionine = a 5-methoxy-2-methyl-3-(all-trans-polyprenyl)benzene-1,4-diol + S-adenosyl-L-homocysteine + H(+) [RHEA:28286]
  Evidence for the pathway: by sequence model
Member: Ubiquinone biosynthesis O-methyltransferase, gene ubiG (PP_1765), UniProt Q88M10, EC 2.1.1.222, 2.1.1.64
  a 3-demethylubiquinol + S-adenosyl-L-methionine = a ubiquinol + S-adenosyl-L-homocysteine + H(+) [RHEA:44380]
  a 3-(all-trans-polyprenyl)benzene-1,2-diol + S-adenosyl-L-methionine = a 2-methoxy-6-(all-trans-polyprenyl)phenol + S-adenosyl-L-homocysteine + H(+) [RHEA:31411]
  Function: O-methyltransferase that catalyzes the 2 O-methylation steps in the ubiquinone biosynthetic pathway.
  Evidence for the pathway: by sequence model

Pathway: ubiquinone biosynthesis (cofactor biosynthesis) in Pseudomonas putida (strain ATCC 47054 / DSM 6125 / CFBP 8728 / NCIMB 11950 / KT2440).
